MNXR199096: lactosylceramide-sulfate sulfohydrolase

Reaction: Lactosylceramide (MNXM1108012) + sulfate (MNXM58) = beta-D-3-sulfogalactosyl-(1->4)-beta-D-glucosyl-(1<->1')-N-acylsphing-4-enine (MNXM738649) + H2O (WATER)
Not balanced or not checked.
Compounds:
- Lactosylceramide (MNXM1108012; keggC:C01290), C31H56NO13*, charge 0, SMILES [*]C(=O)N[C@@H](CO[C@@H]1O[C@H](CO)[C@@H](O[C@@H]2O[C@H](CO)[C@H](O)[C@H](O)[C@H]2O)[C@H](O)[C@H]1O)[C@H](O)/C=C/CCCCCCCCCCCCC
- sulfate (MNXM58; chebi:16189), O4S, charge -2, SMILES O=S(=O)([O-])[O-]
- beta-D-3-sulfogalactosyl-(1->4)-beta-D-glucosyl-(1<->1')-N-acylsphing-4-enine (MNXM738649; chebi:78426), C31H55NO16S*, charge -1, SMILES [*]C(=O)N[C@@H](CO[C@@H]1O[C@H](CO)[C@@H](O[C@@H]2O[C@H](CO)[C@H](O)[C@H](OS(=O)(=O)[O-])[C@H]2O)[C@H](O)[C@H]1O)[C@H](O)/C=C/CCCCCCCCCCCCC
- H2O (WATER; mnx:WATER), H2O, charge 0, SMILES [H]O[H]
EC numbers: 3.1.6.8 (cerebroside-sulfatase)

The same reaction in each source database:
- KEGG R12961 (lactosylceramide-sulfate sulfohydrolase): Lactosylceramide sulfate + H2O <=> Lactosylceramide + Sulfate
